# C1q complex

Organism: Homo sapiens
Source: CORUM
Purification: molecular sieving
Reference: PMID 938474

Subunits (3):
- C1QA (complement C1q A chain): Complement C1q subcomponent subunit A; 6 copies
- C1QC (complement C1q C chain): Complement C1q subcomponent subunit C; 6 copies
- C1QB (complement C1q B chain): Complement C1q subcomponent subunit B; 6 copies

Synonyms: C1QA-C1QB-C1QC complex
Functions: immune system process; immune response; complement activation; complement activation, classical pathway; innate immune response
